MNXR158236: reaction in the MetaNetX namespace

Reaction: Holo[acp] (MNXM1093092) + 3-oxo-octanoyl-[acp] (MNXM1093496) + CO2 (MNXM13) = Malonyl acyl carrier protein (MNXM1093341) + Hexanoyl acyl carrier protein (MNXM742037)
Not balanced or not checked.
Compounds:
- Holo[acp] (MNXM1093092; biggM:hacp)
- 3-oxo-octanoyl-[acp] (MNXM1093496; biggM:ox3xooctacp)
- CO2 (MNXM13; chebi:16526), CO2, charge 0, SMILES O=C=O
- Malonyl acyl carrier protein (MNXM1093341; biggM:malacp)
- Hexanoyl acyl carrier protein (MNXM742037; biggM:hexacp), C17H31N2O8PS*, charge -1, SMILES [*]OP(=O)([O-])OCC(C)(C)C(O)C(=O)NCCC(=O)NCCSC(=O)CCCCC

The same reaction in each source database:
- BiGG HMCO: CO2 CO2 + Holo[acp] + 3-oxo-octanoyl-[acp] = H+ + Hexanoyl acyl carrier protein + Malonyl acyl carrier protein
